Proposed model of neurite outgrowth pathway in postnatal SVZ/RMS-derived neurons
Signaling involved in neurite outgrowth of postnatally born subventricular zone neurons in vitro. Konstantin Khodosevich, et al. BMC Neurosci. 2010;11:18-18. PMC2831042, F7

Proposed model of neurite outgrowth pathway in postnatal SVZ/RMS-derived neurons. The PI3K catalyzes phosphorylation of PIP4,5 (PIP2) to produce PIP3,4,5 (PIP3), which in turn activates Akt1 and PKCζ. It is likely that Cdc42 is preferentially activated directly via PIP3 to PKCζ and for Rac1 preferential activation is via PIP3,4,5 and Akt1 to PKCζ. Akt1 can be also activated by other kinases.

Candidate Homo sapiens genes, from OCR of the figure and alias matching: AKT1, RAC1, CDC42
